OptFlux repository model iJK849: amino sugar and nucleotide sugar metabolism, galactose metabolism
Organism: an organism that the file does not name
2 reactions.

reaction | equation | compartment | EC | gene rule | PMID
GALE_M | udpglc <=> agal | mitochondrion | - | - | -
GALE | udpglc <=> agal | cytosol | - | - | -